One subsystem of iCN900, a genome-scale metabolic model of Clostridioides difficile 630: 38 reactions and 6 genes.

- ATP + CoA + 3 H+ + Palmitic acid (Hexadecanoic aicd) C16:0 ⇌ AMP + Palmitoyl-CoA + Diphosphate in the cytosol. PCA1, encoded by CD630_19660.
- ATP + CoA + 3 H+ + Palmitic acid (Hexadecanoic aicd) C16:0 ⇌ AMP + Palmitoyl-[acp] + Diphosphate in the cytosol. PCA2, encoded by CD630_19660.
- Acetyl-CoA + Holo[acp] ⇌ Acetyl acyl-carrier protein + CoA in the cytosol. ACAPS, no gene assigned.
- Acetyl acyl-carrier protein + Malonyl acyl carrier protein → Acetoacetyl-[acp] + CO2 + Holo[acp] in the cytosol. MAACAPS, no gene assigned.
- Acetoacetyl-[acp] + H+ + NADPH ⇌ (3R)-3-Hydroxybutanoyl-[acyl-carrier protein] + NADP+ in the cytosol. ACNP, encoded by fabG [CD630_25770] or fabG [CD630_11820].
- (3R)-3-Hydroxybutanoyl-[acyl-carrier protein] ⇌ But-2-enoyl-[acyl-carrier protein] + H2O in the cytosol. H3BT, encoded by fabZ [CD630_01280].
- But-2-enoyl-[acyl-carrier protein] + H+ + NADPH → Butyryl acyl carrier protein + NADP+ in the cytosol. B2BO_copy1, encoded by fabK [CD630_11800].
- Butyryl acyl carrier protein + H+ + Malonyl acyl carrier protein → CO2 + Holo[acp] + 3-oxo-hexanoyl-[acp] in the cytosol. BMOC, encoded by fabH [CD630_11790] and fabF [CD630_11840].
- H+ + Malonyl acyl carrier protein + Myristoyl-[acp] ⇌ CO2 + Holo[acp] + 3-oxo-palmitoyl-[acp] in the cytosol. MMHO, encoded by fabH [CD630_11790] and fabF [CD630_11840].
- H+ + NADPH + 3-oxo-palmitoyl-[acp] → NADP+ + (3R)-3hydroxypalmitoyl-[acp] in the cytosol. OPALM1, encoded by fabG [CD630_25770] or fabG [CD630_11820].
- (3R)-3hydroxypalmitoyl-[acp] ⇌ H2O + Trans hexadecenoyl-[acp] in the cytosol. PTDH, no gene assigned.
- H+ + NADPH + Trans hexadecenoyl-[acp] → NADP+ + Palmitoyl-[acp] in the cytosol. TDPR, no gene assigned.
- H+ + NADH + 3-oxo-palmitoyl-[acp] → NAD+ + (3R)-3hydroxypalmitoyl-[acp] in the cytosol. OPALM2, no gene assigned.
- H+ + NADPH + 3-oxo-hexanoyl-[acp] → (3R)-3-hydroxyhexanoyl-[acp] + NADP+ in the cytosol. OHO1, encoded by fabG [CD630_25770] or fabG [CD630_11820].
- (3R)-3-hydroxyhexanoyl-[acp] ⇌ H2O + Trans hex-2-enoyl-[acp] in the cytosol. HT2H, encoded by fabZ [CD630_01280].
- H+ + NADPH + Trans hex-2-enoyl-[acp] → Hexanoyl acyl carrier protein + NADP+ in the cytosol. T2ORX, encoded by fabK [CD630_11800].
- H+ + Hexanoyl acyl carrier protein + Malonyl acyl carrier protein → CO2 + Holo[acp] + 3-oxo-octanoyl-[acp] in the cytosol. HMCO, encoded by fabH [CD630_11790] and fabF [CD630_11840].
- H+ + NADPH + 3-oxo-octanoyl-[acp] → (3R)-3-hydroxyoctanoyl-[acp] + NADP+ in the cytosol. O3H3R1, encoded by fabG [CD630_25770] or fabG [CD630_11820].
- (3R)-3-hydroxyoctanoyl-[acp] ⇌ H2O + Trans oct-2-enoyl-[acp] in the cytosol. H3T2E, encoded by fabZ [CD630_01280].
- H+ + NADPH + Trans oct-2-enoyl-[acp] → NADP+ + Octanoyl acyl carrier protein in the cytosol. T2ORO, encoded by fabG [CD630_25770] or fabG [CD630_11820].
- H+ + Malonyl acyl carrier protein + Octanoyl acyl carrier protein → CO2 + Holo[acp] + 3-oxo-decanoyl-[acp] in the cytosol. OM3O, encoded by fabH [CD630_11790] and fabF [CD630_11840].
- H+ + NADPH + 3-oxo-decanoyl-[acp] → (3R)-3-hydroxydecanoyl-[acp] + NADP+ in the cytosol. ODEC1, encoded by fabG [CD630_25770] or fabG [CD630_11820].
- (3R)-3-hydroxydecanoyl-[acp] ⇌ (2E)-dec-2-enoyl-[acp] + H2O in the cytosol. HD22, encoded by fabZ [CD630_01280].
- (2E)-dec-2-enoyl-[acp] + H+ + NADPH → Decanoyl acyl carrier protein + NADP+ in the cytosol. DEDACP1, encoded by fabK [CD630_11800].
- Decanoyl acyl carrier protein + H+ + Malonyl acyl carrier protein → CO2 + Holo[acp] + 3-oxo-dodecanoyl-[acp] in the cytosol. DE3OX, encoded by fabH [CD630_11790] and fabF [CD630_11840].
- H+ + NADPH + 3-oxo-dodecanoyl-[acp] → (3R)-3-hydroxydodecanoyl-[acp] + NADP+ in the cytosol. O3D1, encoded by fabG [CD630_25770] or fabG [CD630_11820].
- (3R)-3-hydroxydodecanoyl-[acp] ⇌ (2E)-dodec-2-enoyl-[acp] + H2O in the cytosol. O3DODEC, encoded by fabZ [CD630_01280].
- (2E)-dodec-2-enoyl-[acp] + H+ + NADPH → Dodecanoyl-[acp] + NADP+ in the cytosol. DODEC1, encoded by fabK [CD630_11800].
- Dodecanoyl-[acp] + H+ + Malonyl acyl carrier protein → CO2 + Holo[acp] + 3-oxo-myristoyl-[acp] in the cytosol. DODEC2, encoded by fabH [CD630_11790] and fabF [CD630_11840].
- H+ + NADPH + 3-oxo-myristoyl-[acp] → (3R)-3-hydroxymyristoyl-[acp] + NADP+ in the cytosol. OMR1, encoded by fabG [CD630_25770] or fabG [CD630_11820].
- (3R)-3-hydroxymyristoyl-[acp] ⇌ H2O + Trans tetradec-2-enoyl-[acp] in the cytosol. M3TT, encoded by fabZ [CD630_01280].
- H+ + NADPH + Trans tetradec-2-enoyl-[acp] → Myristoyl-[acp] + NADP+ in the cytosol. TTMR1, encoded by fabK [CD630_11800].
- H+ + NADH + 3-oxo-myristoyl-[acp] → (3R)-3-hydroxymyristoyl-[acp] + NAD+ in the cytosol. OMR2, no gene assigned.
- H+ + NADH + 3-oxo-dodecanoyl-[acp] → (3R)-3-hydroxydodecanoyl-[acp] + NAD+ in the cytosol. O3D2, no gene assigned.
- H+ + NADH + 3-oxo-decanoyl-[acp] → (3R)-3-hydroxydecanoyl-[acp] + NAD+ in the cytosol. ODEC2, no gene assigned.
- H+ + NADH + 3-oxo-octanoyl-[acp] → (3R)-3-hydroxyoctanoyl-[acp] + NAD+ in the cytosol. O3H3R2, no gene assigned.
- H+ + NADH + 3-oxo-hexanoyl-[acp] → (3R)-3-hydroxyhexanoyl-[acp] + NAD+ in the cytosol. OHO2, no gene assigned.
- But-2-enoyl-[acyl-carrier protein] + H+ + NADPH → Butyryl acyl carrier protein + NADP+ in the cytosol. B2BO_copy2, no gene assigned.

Genes: fabG, fabZ, fabK, fabH, fabF, CD630_19660

Subsystem: Fatty Acid Biosynthesis